Organism: Homo sapiens

Regulation collected from pathway and interaction resources:
Binding partners, no direction known: MTFR1L [HINT, IntAct; PMID 26871637, 25416956, 31515488]

Intercellular roles and location: intracellular

Target: ARMC1
Identifier: Q9NVT9
Protein name: Armadillo repeat-containing protein 1